8-oxo-7,8-dihydrodeoxyguanine
Homo sapiens, Comparative Toxicogenomics Database, MeSH C078307

Interactions in context:
- [OGG1 protein polymorphism co-treated with Tobacco Smoke Pollution] affects the abundance of 8-oxo-7,8-dihydrodeoxyguanine (PMID 23376476)
